MNXR206309: reaction in the MetaNetX namespace

Reaction: 1-Pentadecanoylglycerophosphoethanolamine (C15:0 Pe) (MNXM1560717) + R total 2 position (MNXM1563867) = 1,2-distearoylphosphatidylethanolamine (MNXM733922) + H2O (WATER)
Not balanced or not checked.
Compounds:
- 1-Pentadecanoylglycerophosphoethanolamine (C15:0 Pe) (MNXM1560717; vmhM:pe15_hs), C20H42NO7P, charge 0, SMILES CCCCCCCCCCCCCCC(=O)OC(CO)COP(=O)(O)OCCN
- R total 2 position (MNXM1563867; vmhM:Rtotal2), CO2*, charge -1, SMILES [*]C(=O)[O-]
- 1,2-distearoylphosphatidylethanolamine (MNXM733922; chebi:47764), C41H82NO8P, charge 0, SMILES CCCCCCCCCCCCCCCCCC(=O)OCC(COP(=O)(O)OCCN)OC(=O)CCCCCCCCCCCCCCCCC
- H2O (WATER; mnx:WATER), H2O, charge 0, SMILES [H]O[H]

The same reaction in each source database:
- VMH PEDH15_HSPLA2: Water + phosphatidylethanolamine => h + R total 2 position + 1-Pentadecanoylglycerophosphoethanolamine (C15:0 Pe)
